Possible Homo sapiens genes, matched automatically to the figure's text: MRPL20, POLR2D, PSMB3, PSMB5, PSMD3, CCNB1, CCNE2, CCNB2, PSMD12, PSMA5, ANAPC11, PSMD13, ORC1, IMP4, PSMD14, DKC1, UTP6, GNL2, BUB3, PCNA, RFC3, PSMG2, PRIM1

Caption: Bioinformatics analysis of YRDC-mediated hub protein-protein interaction networks in NSCLC. (A) YRDC-associated module 1 was involved in regulating spliceosomes, the mRNA surveillance pathway, ribosomes and RNA polymerase. (B) Module 2 was involved in regulating ribosome biogenesis in eukaryotes. (C) Module 3 was involved in the regulation of the p53 signaling pathway, proteasomes, the cell cycle and DNA replication. YRDC, yrdC N6-threonylcarbamoyltransferase domain containing protein; NSCLC, non-small cell lung carcinoma.
Paper: YRDC is upregulated in non-small cell lung cancer and promotes cell proliferation by decreasing cell apoptosis. Haibo Shen, et al. Oncol Lett. 2020 Jul;20(1):43-52. PMC7285791, Figure 4
Pathway figure: Bioinformatics analysis of YRDC-mediated hub protein-protein interaction networks in NSCLC
